Cpne3, copine III (Macaca mulatta)

Lipid-related gene in the LIPID MAPS Proteome Database (LMP013354). Gene ID 313087. UniProt D3ZLA3.

Alternate names: copine-3;
Map Location: 5q13
GO function: poly(A) RNA binding (IEA); protein serine/threonine kinase activity (IEA)
GO component: cytosol (IEA); extracellular vesicular exosome (IEA)
Domains: C2 domain; Copine; von Willebrand factor, type A